# Sodium-dependent multivitamin transporter deficiency
KEGG disease H02671
Category: Inherited metabolic disorder

Sodium-dependent multivitamin transporter deficiency (SMVTD) is a recently described inherited metabolic disorder with so far a broad phenotypic spectrum ranging from feeding problems, failure to thrive, metabolic acidosis, and mild to severe neurological deficits. SMVT, encoded by SLC5A6, is an important transporter of the B-group vitamins biotin, pantothenate, and lipoate.

[Genes]
* SLC5A6 (solute carrier family 5 member 6)

[Subgroups]
* Peripheral motor neuropathy, childhood-onset, biotin-responsive (COMNB)

[Classification]
* Human diseases in ICD-11 classification > 05 Endocrine, nutritional or metabolic diseases > Metabolic disorders > Disorders of metabolite absorption or transport > 5C63  Disorders of vitamin or non-protein cofactor absorption or transport

[Cross-references]
* ICD-11: 5C63.Y
* OMIM: 618973 619903

[References]
* Byrne AB et al. Identification and targeted management of a neurodegenerative disorder caused by biallelic mutations in SLC5A6. NPJ Genom Med 4:28 (2019) doi:10.1038/s41525-019-0103-x
* Hauth I et al. A mild case of sodium-dependent multivitamin transporter (SMVT) deficiency illustrating the importance of treatment response in variant classification. Cold Spring Harb Mol Case Stud 8:mcs.a006185 (2022) doi:10.1101/mcs.a006185
* Holling T et al. Novel biallelic variants expand the SLC5A6-related phenotypic spectrum. Eur J Hum Genet 30:439-449 (2022) doi:10.1038/s41431-021-01033-2
